RARS2 (Homo sapiens): relations recorded in KEGG
These relations were computed from reaction records, so a cited paper may support only one of the underlying steps.

RARS2 catalyses a step that follows the step catalysed by ARG1; ASL [PMID 6784763]; AZIN2; GATM; NOS3.
RARS2 catalyses a step that precedes the step catalysed by ACSL4; ACSM5; ACSS2; ADK; ADPGK; ASNS; ASS1; CARNS1; DCK; FBP1; GMPS; HLCS; LIPT1; NADSYN1; NME1; NME1-NME2; NME2; NME3; NME4; NME5; NME6; NME7; NT5C; PAPSS2; PKLR.
RARS2 catalyses a step that precedes the step catalysed by PKM; PPCS; SEPHS1; SLC27A5.